OR2Y1 (olfactory receptor, family 2, subfamily Y, member 1)
Signalling relations curated in SPIKE. Organism: Homo sapiens.

- Member of: Olfactory receptors-F2 (family)